Organism: Mus musculus (Mouse)

Sub-pathway: creatine from L-arginine and glycine
Step 1 of 2: Glycine amidinotransferase, mitochondrial, gene Gatm, UniProt Q9D964, EC 2.1.4.1
  L-arginine + glycine => guanidinoacetate + L-ornithine [RHEA:13201]
  4-aminobutanoate + L-arginine => 4-guanidinobutanoate + L-ornithine [RHEA:75939]
  beta-alanine + L-arginine => 3-guanidinopropanoate + L-ornithine [RHEA:75943]
  taurine + L-arginine => taurocyamine + L-ornithine [RHEA:75947]
  Location: Mitochondrion inner membrane
  Evidence for the pathway: by similarity
Step 2 of 2: Guanidinoacetate N-methyltransferase, gene Gamt, UniProt O35969, EC 2.1.1.2
  guanidinoacetate + S-adenosyl-L-methionine = creatine + S-adenosyl-L-homocysteine + H(+) [RHEA:10656]
  Location: Cell projection, microvillus

Pathway: creatine biosynthesis (amine and polyamine biosynthesis) in Mus musculus (Mouse).
